RHEA:16261: succinyl-CoA + L-lysyl-[protein] = N(6)-succinyl-L-lysyl-[protein] + CoA + H(+)

Left side:
- succinyl-CoA [succinyl-CoA(5−)]: CHEBI:57292; formula C25H35N7O19P3S, charge -5; SMILES CC(C)(COP(=O)([O-])OP(=O)([O-])OC[C@H]1O[C@@H](n2cnc3c(N)ncnc32)[C@H](O)[C@@H]1OP(=O)([O-])[O-])[C@@H](O)C(=O)NCCC(=O)NCCSC(=O)CCC(=O)[O-]
- L-lysyl-[protein]: GENERIC:9752; reactive part L-lysine residue (CHEBI:29969)
Right side:
- N(6)-succinyl-L-lysyl-[protein]: GENERIC:11877; reactive part N(6)-succinyl-L-lysine residue (CHEBI:87830)
- CoA [coenzyme A(4−)]: CHEBI:57287; formula C21H32N7O16P3S, charge -4; SMILES CC(C)(COP(=O)([O-])OP(=O)([O-])OC[C@H]1O[C@@H](n2cnc3c(N)ncnc32)[C@H](O)[C@@H]1OP(=O)([O-])[O-])[C@@H](O)C(=O)NCCC(=O)NCCS
- H(+) [hydron]: CHEBI:15378; formula H, charge 1; SMILES [H+]
Reaction SMILES (left to right): CC(C)(COP(=O)([O-])OP(=O)([O-])OC[C@H]1O[C@@H](N2C=NC3=C2N=CN=C3N)[C@H](O)[C@@H]1OP(=O)([O-])[O-])[C@@H](O)C(=O)NCCC(=O)NCCSC(=O)CCC(=O)[O-].*N[C@@H](CCCC[NH3+])C(*)=O>>*N[C@@H](CCCCNC(=O)CCC(=O)[O-])C(*)=O.CC(C)(COP(=O)([O-])OP(=O)([O-])OC[C@H]1O[C@@H](N2C=NC3=C2N=CN=C3N)[C@H](O)[C@@H]1OP(=O)([O-])[O-])[C@@H](O)C(=O)NCCC(=O)NCCS.[H+]
Status: approved, chemically balanced.

Enzymes curated in Swiss-Prot (12 proteins, 8 organisms):
- Homo sapiens (Human): CPT1A, Carnitine O-palmitoyltransferase 1, liver isoform (P50416; experimental; PMID:29425493); KAT2A, Histone acetyltransferase KAT2A (Q92830; physiological direction left-to-right; experimental; PMID:29211711, PMID:37040526, PMID:39561764)
- Mycobacterium tuberculosis (strain ATCC 25177 / H37Ra): MRA_0812, Acetyl- and succinyl-CoA transferase MRA_812 (A5U0J1; experimental; PMID:34224344); eis, N-acetyltransferase Eis (A5U5B1; experimental; PMID:34224344)
- Mycobacterium tuberculosis (strain ATCC 25618 / H37Rv): Rv2170, GCN5-like protein acetyltransferase Rv2170 (O53504; experimental; PMID:28250431); Rv0802c, Acetyl- and succinyl-CoA transferase Rv0802c (P9WQG7; by similarity)
- Danio rerio (Zebrafish) (Brachydanio rerio): kat2a, Histone acetyltransferase KAT2A (A0A0R4IXF6; by similarity)
- Equus caballus (Horse): CPT1A, Carnitine O-palmitoyltransferase 1, liver isoform (Q68Y62; by similarity)
- Mus musculus (Mouse): Cpt1a, Carnitine O-palmitoyltransferase 1, liver isoform (P97742; by similarity); Kat2a, Histone acetyltransferase KAT2A (Q9JHD2; physiological direction left-to-right; by similarity)
- Mycobacterium tuberculosis (strain CDC 1551 / Oshkosh): MT0822, Acetyl- and succinyl-CoA transferase MT0822 (P9WQG6; by similarity)
- Rattus norvegicus (Rat): Cpt1a, Carnitine O-palmitoyltransferase 1, liver isoform (P32198; by similarity)

Literature: PMID:29211711
